Ligand: Copa
Organism: Mus musculus
Protein name: Coatomer subunit alpha

Receptors in cell-cell communication lists:
Mtnr1b (Melatonin receptor type 1B): listed by LIANA mouse consensus, NicheNet v1, Yuzwa 2016; predicted
Ntrk1 (High affinity nerve growth factor receptor): listed by LIANA mouse consensus, NicheNet v1; predicted
Ntsr2 (Neurotensin receptor type 2): listed by Ding 2016, NicheNet v1
Pdgfrb (Platelet-derived growth factor receptor beta): listed by NicheNet v1, Yuzwa 2016; predicted
Atp5b: listed by NicheNet v1; predicted
Cd74 (H-2 class II histocompatibility antigen gamma chain): listed by LIANA mouse consensus
Cd8a (T-cell surface glycoprotein CD8 alpha chain): listed by NicheNet v1; predicted
Egfr (Epidermal growth factor receptor): listed by NicheNet v1; predicted
Folr1 (Folate receptor alpha): listed by NicheNet v1; predicted
Il20ra (Interleukin-20 receptor subunit alpha): listed by Yuzwa 2016
Itga4 (Integrin alpha-4): listed by NicheNet v1; predicted
Ncstn (Nicastrin): listed by NicheNet v1; predicted
Notch1 (Neurogenic locus notch homolog protein 1): listed by NicheNet v1; predicted
Notch2 (Neurogenic locus notch homolog protein 2): listed by NicheNet v1; predicted
Notch3 (Neurogenic locus notch homolog protein 3): listed by NicheNet v1; predicted
P2ry6 (P2Y purinoceptor 6): listed by LIANA mouse consensus
Ptprh (Receptor-type tyrosine-protein phosphatase H): listed by Yuzwa 2016
Slc25a11 (Mitochondrial 2-oxoglutarate/malate carrier protein): listed by Ding 2016
Sort1 (Sortilin): listed by NicheNet v1; predicted
Sphk1 (Sphingosine kinase 1): listed by NicheNet v1; predicted
Vcam1 (Vascular cell adhesion protein 1): listed by NicheNet v1; predicted